ScrR regulon
Staphylococcus aureus subsp. aureus N315, RegPrecise 3

Biological process: Sucrose utilization
Effector: Sucrose-6-phosphate
Regulator family: LacI
Regulator locus tag: SA1847
Regulog: ScrR - Staphylococcaceae
Regulator type: Transcription factor
Regulation mode: repressor
Size: 3 genes in 2 operons
Method: comparative genomics reconstruction; positions are relative to the first gene's start codon

Regulated operons:
Operon scrB-scrK
  Site: ATGTGGAACCGATACCATAT at -127 (score 5.7)
  scrB (SA1846): sucrose-6-phosphate hydrolase
  scrK (SA1845): fructokinase
Operon scrA
  Sites: TTTTGGAACCGGTTACAATA at -63 (score 6.2); AAATGGAACCGGTTCTAATT at -34 (score 5.7)
  scrA (SA2167): PTS system sucrose-specific IIBC component
